Organism: Streptococcus pneumoniae (strain JJA)

Sub-pathway: L-isoleucine from 2-oxobutanoate
Step 2 of 4: Ketol-acid reductoisomerase (NADP(+)), gene ilvC (SPJ_0430), UniProt C1CCK9, EC 1.1.1.86
  (2R)-2,3-dihydroxy-3-methylbutanoate + NADP(+) = (2S)-2-acetolactate + NADPH + H(+) [RHEA:22068]
  (2R,3R)-2,3-dihydroxy-3-methylpentanoate + NADP(+) = (S)-2-ethyl-2-hydroxy-3-oxobutanoate + NADPH + H(+) [RHEA:13493]
  Cofactors: Mg(2+)
  Evidence for the pathway: by sequence model
Step 3 of 4: Dihydroxy-acid dehydratase, gene ilvD (SPJ_2151), UniProt C1CH59, EC 4.2.1.9
  (2R)-2,3-dihydroxy-3-methylbutanoate => 3-methyl-2-oxobutanoate + H2O [RHEA:24809]
  (2R,3R)-2,3-dihydroxy-3-methylpentanoate => (S)-3-methyl-2-oxopentanoate + H2O [RHEA:27694]
  Cofactors: [2Fe-2S] cluster, Mg(2+)
  Evidence for the pathway: by sequence model

Pathway: L-isoleucine biosynthesis (amino-acid biosynthesis) in Streptococcus pneumoniae (strain JJA).
